3-(1,2,5,6-tetrahydropyrid-4-yl)pyrrolo(3,2-b)pyrid-5-one
organism not stated, Comparative Toxicogenomics Database, MeSH C065046

Interactions in context:
- 3-(1,2,5,6-tetrahydropyrid-4-yl)pyrrolo(3,2-b)pyrid-5-one binds to and results in increased activity of HTR1B protein (PMID 15056481, 19014464, 9822762)
